Alternate Carbon Metabolism in an unnamed organism
Subsystem of  (BioModels MODEL2408040001), a genome-scale metabolic model of an unnamed organism. It holds 115 reactions and 130 genes.

1. 5-dehydro-D-gluconate reductase (5DGLCNR), EC 1.1.1.69
   NADPH + H+ + 5-Dehydro-D-gluconate <=> NADP+ + D-Gluconate  (cytoplasm)
   Genes: SCO1681

2. gluconokinase (GNK), EC 2.7.1.12
   ATP + D-Gluconate => H+ + ADP + 6-Phospho-D-gluconate  (cytoplasm)
   Genes: SCO1679

3. 6-phospho-beta-glucosidase (6PHBG), EC 3.2.1.86
   H2O + Salicin 6-phosphate => 2-(Hydroxymethyl)phenol + D-Glucose 6-phosphate  (cytoplasm)
   Genes: SCO2661 or SCO6670

4. phosphoglucomutase (PGMT), EC 5.4.2.2
   D-Glucose 1-phosphate <=> D-Glucose 6-phosphate  (cytoplasm)
   Genes: SCO7443

5. alpha,alpha-trehalose-phosphate synthase (UDP-forming) (TRE6PS), EC 2.4.1.15
   D-Glucose 6-phosphate + UDPglucose => H+ + alpha,alpha'-Trehalose 6-phosphate + UDP  (cytoplasm)
   Genes: SCO4290

6. trehalose-phosphatase (TRE6PP), EC 3.1.3.12
   H2O + alpha,alpha'-Trehalose 6-phosphate => Phosphate + Trehalose  (cytoplasm)
   Genes: SCO4288

7. maltose trehalose isomerase (MTI), EC 5.4.99.6
   Trehalose <=> Maltose  (cytoplasm)
   Genes: SCO5442 or SCO7334

8. Amylomaltase (maltotriose) (AMALT1), EC 2.4.1.25
   Maltose + Maltotriose => D-Glucose + Maltotetraose  (cytoplasm)
   Genes: SCO2649

9. D-glucose O-acetyltransferase (GLCATr), EC 2.3.1.79
   Acetyl-CoA + D-Glucose <=> CoA + 6-Acetyl-D-glucose  (cytoplasm)
   Genes: SCO7519

10. xylose isomerase (XYLI2), EC 5.3.1.5
   D-Glucose <=> D-Fructose  (cytoplasm)
   Genes: SCO1169

11. hexokinase (D-fructose:ATP) (HEX7), EC 2.7.1.4
   ATP + D-Fructose => H+ + ADP + D-Fructose 6-phosphate  (cytoplasm)
   Genes: SCO1957

12. mannose-6-phosphate isomerase (MAN6PI), EC 5.3.1.8
   D-Mannose 6-phosphate <=> D-Fructose 6-phosphate  (cytoplasm)
   Genes: SCO3025

13. Amylomaltase (maltotetraose) (AMALT2), EC 2.4.1.25
   Maltose + Maltotetraose => D-Glucose + Maltopentaose  (cytoplasm)
   Genes: SCO2649

14. Amylomaltase (maltopentaose) (AMALT3), EC 2.4.1.25
   Maltose + Maltopentaose => D-Glucose + Maltohexaose  (cytoplasm)
   Genes: SCO2649

15. Amylomaltase (maltohexaose) (AMALT4), EC 2.4.1.25
   Maltose + Maltohexaose => D-Glucose + Maltoheptaose  (cytoplasm)
   Genes: SCO2649

16. Maltodextrin glucosidase (maltoheptaose) (MLTG5), EC 3.2.1.20
   H2O + Maltoheptaose => D-Glucose + Maltohexaose  (cytoplasm)
   Genes: SCO1394 or SCO2228 or SCO3780 or SCO7010

17. Maltodextrin glucosidase (maltohexaose) (MLTG4), EC 3.2.1.20
   H2O + Maltohexaose => D-Glucose + Maltopentaose  (cytoplasm)
   Genes: SCO1394 or SCO2228 or SCO3780 or SCO7010

18. Maltodextrin glucosidase (maltopentaose) (MLTG3), EC 3.2.1.20, 3.2.1.74
   H2O + Maltopentaose => D-Glucose + Maltotetraose  (cytoplasm)
   Genes: SCO1394 or SCO2228 or SCO3780 or SCO7010

19. Maltodextrin glucosidase (maltotetraose) (MLTG2)
   H2O + Maltotetraose => Maltotriose + D-Glucose  (cytoplasm)
   Genes: SCO1394 or SCO2228 or SCO3780 or SCO7010

20. Maltodextrin glucosidase (maltotriose) (MLTG1), EC 3.2.1.20
   H2O + Maltotriose => Maltose + D-Glucose  (cytoplasm)
   Genes: SCO1394 or SCO2228 or SCO3780 or SCO7010

21. alpha-glucosidase (MALT), EC 3.2.1.20
   H2O + Maltose => 2 D-Glucose  (cytoplasm)
   Genes: SCO1394 or SCO2228 or SCO3780 or SCO7010

22. maltose O-acetyltransferase (MALTATr), EC 2.3.1.79
   Acetyl-CoA + Maltose <=> CoA + Acetyl-maltose  (cytoplasm)
   Genes: SCO7519

23. Maltodextrin phosphorylase (maltopentaose) (MLTP1), EC 2.4.1.1
   Maltopentaose + Phosphate <=> Maltotetraose + D-Glucose 1-phosphate  (cytoplasm)
   Genes: SCO5444

24. Maltodextrin phosphorylase (maltohexaose) (MLTP2), EC 2.4.1.1
   Maltohexaose + Phosphate <=> Maltopentaose + D-Glucose 1-phosphate  (cytoplasm)
   Genes: SCO5444

25. Maltodextrin phosphorylase (maltoheptaose) (MLTP3), EC 2.4.1.1
   Maltoheptaose + Phosphate <=> Maltohexaose + D-Glucose 1-phosphate  (cytoplasm)
   Genes: SCO5444

26. UDPglucose--hexose-1-phosphate uridylyltransferase (UGLT), EC 2.7.7.12
   alpha-D-Galactose 1-phosphate + UDPglucose <=> D-Glucose 1-phosphate + UDPgalactose  (cytoplasm)
   Genes: SCO3138

27. UDPglucose 4-epimerase (UDPG4E), EC 5.1.3.2
   UDPglucose <=> UDPgalactose  (cytoplasm)
   Genes: SCO2988 or SCO3137 or SCO3326 or SCO3739

28. alpha-amylase (AAMYLe)
   1,4-alpha-D-glucan => Maltohexaose  (extracellular)
   Genes: SCO2226

29. Maltodextrin glucosidase (maltohexaose) (MLTG4e)
   Maltohexaose + H2O => D-Glucose + Maltopentaose  (extracellular)
   Genes: SCO7019 or SCO7020

30. Maltodextrin glucosidase (maltopentaose) (MLTG3e)
   H2O + Maltopentaose => D-Glucose + Maltotetraose  (extracellular)
   Genes: SCO7019 or SCO7020

31. Maltodextrin glucosidase (maltotetraose) (MLTG2e)
   H2O + Maltotetraose => Maltotriose + D-Glucose  (extracellular)
   Genes: SCO7019 or SCO7020

32. Maltodextrin glucosidase (maltotriose) (MLTG1e), EC 3.2.1.20
   H2O + Maltotriose => D-Glucose + Maltose  (extracellular)
   Genes: SCO7019 or SCO7020

33. N-acetylmuramate 6-phosphate hydrolase (ACM6PH), EC 4.2.1.126
   H2O + N-acetylmuramate 6-phosphate => N-Acetyl-D-glucosamine 6-phosphate + D-Lactate  (cytoplasm)
   Genes: SCO4307

34. N-acetylglucosamine-6-phosphate deacetylase (AGDC), EC 3.5.1.25
   H2O + N-Acetyl-D-glucosamine 6-phosphate => Acetate + D-Glucosamine 6-phosphate  (cytoplasm)
   Genes: SCO4284

35. glucosamine-6-phosphate deaminase (G6PDA), EC 3.5.99.6
   H2O + D-Glucosamine 6-phosphate => Ammonium + D-Fructose 6-phosphate  (cytoplasm)
   Genes: SCO5236

36. adenosine hydrolase (ADNUC), EC 3.2.2.8
   H2O + Adenosine => Adenine + D-Ribose  (cytoplasm)
   Genes: SCO3779

37. ribokinase (RBK), EC 2.7.1.15
   ATP + D-Ribose => H+ + ADP + alpha-D-Ribose 5-phosphate  (cytoplasm)
   Genes: SCO2748

38. phosphopentomutase (PPM), EC 5.4.2.7
   alpha-D-Ribose 1-phosphate <=> alpha-D-Ribose 5-phosphate  (cytoplasm)
   Genes: SCO7443

39. alcohol dehydrogenase (glycerol) (ALCD19), EC 1.1.1.1
   H+ + NADH + D-Glyceraldehyde <=> NAD+ + Glycerol  (cytoplasm)
   Genes: SCO0199 or SCO0259 or SCO5262 or SCO7362

40. alcohol dehydrogenase (glycerol, NADP) (ALCD19y), EC 1.1.1.2
   NADPH + H+ + D-Glyceraldehyde <=> NADP+ + Glycerol  (cytoplasm)
   Genes: SCO4945 or SCO4271

41. Glycerol dehydrogenase (GLYCDx), EC 1.1.1.6
   NAD+ + Glycerol => H+ + NADH + Dihydroxyacetone  (cytoplasm)
   Genes: SCO6754

42. dihydroxyacetone kinase (DHAK), EC 2.7.1.29
   ATP + Dihydroxyacetone => H+ + ADP + Dihydroxyacetone phosphate  (cytoplasm)
   Genes: SCO0580

43. glycerol-3-phosphate dehydrogenase (NADP) (G3PD2), EC 1.1.1.94
   NADP+ + Glycerol 3-phosphate <=> NADPH + H+ + Dihydroxyacetone phosphate  (cytoplasm)
   Genes: SCO5559

44. Rhamnulose-1-phosphate aldolase (RMPA), EC 4.1.2.19
   L-Rhamnulose 1-phosphate <=> Dihydroxyacetone phosphate + L-Lactaldehyde  (cytoplasm)

45. Tagatose-bisphosphate aldolase (TGBPA), EC 4.1.2.40
   D-Tagatose 1,6-biphosphate <=> Dihydroxyacetone phosphate + Glyceraldehyde 3-phosphate  (cytoplasm)
   Genes: SCO5848 and SCO5852

46. lactaldehyde dehydrogenase (LCADi), EC 1.2.1.21
   H2O + NAD+ + L-Lactaldehyde => 2 H+ + NADH + L-Lactate  (cytoplasm)
   Genes: SCO3486

47. glycerol kinase (GLYK), EC 2.7.1.30
   ATP + Glycerol => H+ + ADP + Glycerol 3-phosphate  (cytoplasm)
   Genes: SCO0509 or SCO1660 or SCO7004

48. aldehyde dehydrogenase (formaldehyde, NAD) (ALDD1), EC 1.2.1.46
   H2O + NAD+ + Formaldehyde => 2 H+ + NADH + Formate  (cytoplasm)
   Genes: SCO4055

49. formate dehydrogenase (FDH), EC 1.2.1.2
   NAD+ + Formate => NADH + CO2  (cytoplasm)
   Genes: SCO6561

50. Formyl-CoA Transferase (FORCT), EC 2.8.3.16
   Formyl-CoA + Oxalate <=> Formate + Oxalyl-CoA  (cytoplasm)
   Genes: SCO6583

51. Oxalyl-CoA decarboxylase (OXCDC), EC 4.1.1.8
   H+ + Oxalyl-CoA => CO2 + Formyl-CoA  (cytoplasm)
   Genes: SCO6584

52. aldehyde dehydrogenase (phenylacetaldehyde, NAD) (ALDD19x), EC 1.2.1.39
   H2O + NAD+ + Phenylacetaldehyde => 2 H+ + NADH + Phenylacetic acid  (cytoplasm)
   Genes: SCO1612

53. phenylacetate-CoA ligase (PACCOAL), EC 6.2.1.30
   CoA + ATP + Phenylacetic acid => AMP + Diphosphate + Phenylacetyl-CoA  (cytoplasm)
   Genes: SCO7469

54. ring 1,2-phenylacetyl-CoA epoxidase (NADPH) (PACCOAE)
   NADPH + H+ + O2 + Phenylacetyl-CoA => NADP+ + H2O + Ring 1,2-epoxyphenylacetyl-CoA  (cytoplasm)
   Genes: SCO7471 and SCO7472 and SCO7473 and SCO7474 and SCO7475

55. ring 1,2-epoxyphenylacetyl-CoA isomerase (oxepin-CoA forming) (REPHACCOAI)
   Ring 1,2-epoxyphenylacetyl-CoA <=> 2-oxepin-2(3H)-ylideneacetyl-CoA  (cytoplasm)
   Genes: SCO5144

56. phenylacetyl-CoA thioesterase (PACCOATE)
   H2O + Phenylacetyl-CoA => CoA + H+ + Phenylacetic acid  (cytoplasm)
   Genes: SCO7470

57. allantoate amidohydrolase (ALLTAMH), EC 3.5.3.9
   2 H+ + 2 H2O + Allantoate => CO2 + 2 Ammonium + (-)-Ureidoglycolate  (cytoplasm)
   Genes: SCO3072

58. L-arabinose isomerase (ARAI), EC 5.3.1.4
   L-Arabinose <=> L-Ribulose  (cytoplasm)

59. L-ribulokinase (L-ribulose) (RBK_L1), EC 2.7.1.16
   ATP + L-Ribulose => H+ + ADP + L-Ribulose 5-phosphate  (cytoplasm)

60. L-ribulose-phosphate 4-epimerase (RBP4E), EC 5.1.3.4
   L-Ribulose 5-phosphate <=> D-Xylulose 5-phosphate  (cytoplasm)

61. b-glucosidase (cellobiose) (BGLU), EC 3.2.1.21
   H2O + Cellobiose => 2 D-Glucose  (cytoplasm)
   Genes: SCO0293 or SCO0458 or SCO1059 or SCO2531 or SCO2798 or SCO5685 or SCO6597 or SCO6604 or SCO7031 or SCO7558

62. Cytidine hydrolase (CYTDH), EC 3.2.2.8
   H2O + Cytidine => D-Ribose + Cytosine  (cytoplasm)
   Genes: SCO3779

63. D-arabinitol 4-dehydrogenase (NAD) (DABTD), EC 1.1.1.11
   NAD+ + D-Arabinitol => H+ + NADH + D-Xylulose  (cytoplasm)

64. xylose isomerase (XYLI1), EC 5.3.1.5
   D-Xylose <=> D-Xylulose  (cytoplasm)
   Genes: SCO1169

65. xylulokinase (XYLK), EC 2.7.1.17
   ATP + D-Xylulose => H+ + ADP + D-Xylulose 5-phosphate  (cytoplasm)
   Genes: SCO1170 or SCO2462

66. diacetylchitobiose hydrolase (DCH)
   H2O + N,N'-diacetylchitobiose => 2 N-Acetyl-D-glucosamine  (cytoplasm)
   Genes: SCO2758 or SCO2786 or SCO2943 or SCO4860

67. 2-dehydro-3-deoxygluconokinase (DDGLK), EC 2.7.1.45
   ATP + 2-Dehydro-3-deoxy-D-gluconate => H+ + 2-Dehydro-3-deoxy-D-gluconate 6-phosphate + ADP  (cytoplasm)
   Genes: SCO0851 or SCO3474 or SCO3494

68. Deoxyribokinase (DRBK), EC 2.7.1.15
   ATP + Deoxyribose => H+ + ADP + 2-Deoxy-D-ribose 5-phosphate  (cytoplasm)
   Genes: SCO2748

69. deoxyribose-phosphate aldolase (DRPA), EC 4.1.2.4
   2-Deoxy-D-ribose 5-phosphate => Acetaldehyde + Glyceraldehyde 3-phosphate  (cytoplasm)
   Genes: SCO4914

70. aldehyde dehydrogenase (acetaldehyde, NAD) (ALDD2x), EC 1.2.1.3
   H2O + NAD+ + Acetaldehyde => 2 H+ + NADH + Acetate  (cytoplasm)
   Genes: SCO1174 or SCO1706 or SCO3420 or SCO4913 or SCO5679

71. phosphopentomutase 2 (deoxyribose) (PPM2), EC 5.4.2.7
   2-Deoxy-D-ribose 1-phosphate <=> 2-Deoxy-D-ribose 5-phosphate  (cytoplasm)
   Genes: SCO7443

72. D(-)-tartrate dehydratase (DTARTD), EC 4.2.1.81
   D-tartrate => H2O + Oxaloacetate  (cytoplasm)
   Genes: SCO5044

73. epimelibiose galactohydrolase (EPMGH), EC 3.2.1.22
   H2O + Epimelibiose => D-Galactose + D-Mannose  (cytoplasm)
   Genes: SCO0274 or SCO0541

74. galactokinase (GALKr), EC 2.7.1.6
   ATP + D-Galactose <=> H+ + ADP + alpha-D-Galactose 1-phosphate  (cytoplasm)
   Genes: SCO3136

75. hexokinase (D-mannose:ATP) (HEX4), EC 2.7.1.7
   ATP + D-Mannose => H+ + ADP + D-Mannose 6-phosphate  (cytoplasm)

76. phosphomannomutase (PMANM), EC 5.4.2.8
   D-Mannose 1-phosphate <=> D-Mannose 6-phosphate  (cytoplasm)
   Genes: SCO3028 or SCO4916 or SCO1388

77. fructose-1-phosphate kinase (FRUK), EC 2.7.1.56
   ATP + D-Fructose 1-phosphate => H+ + ADP + D-Fructose 1,6-bisphosphate  (cytoplasm)
   Genes: SCO3197

78. galactose-6-phosphate isomerase (GAL6PI)
   D-Galactose 6-phosphate <=> D-Tagatose 6-phosphate  (cytoplasm)
   Genes: SCO5849

79. Phosphofructokinase (PFK_2), EC 2.7.1.11
   ATP + D-Tagatose 6-phosphate => H+ + ADP + D-Tagatose 1,6-biphosphate  (cytoplasm)
   Genes: SCO5426 or SCO2119 or SCO1214

80. galactonate dehydratase (GALCTND), EC 4.2.1.6
   D-Galactonate => H2O + 2-Dehydro-3-deoxy-D-galactonate  (cytoplasm)
   Genes: SCO2401 or SCO3475

81. 1-alpha-D-Galactosyl-myo-inositol galactohydrolase (GALIGH), EC 3.2.1.22
   H2O + 1-alpha-D-Galactosyl-myo-inositol => D-Galactose + myo-Inositol  (cytoplasm)
   Genes: SCO0274 or SCO0541

82. a-galactosidase (melibiose) (GALS3), EC 3.2.1.22
   H2O + Melibiose => D-Glucose + D-Galactose  (cytoplasm)
   Genes: SCO0274 or SCO0541

83. galactosylglycerol galactohydrolase (GGLGH), EC 3.2.1.22
   H2O + Galactosylglycerol => Glycerol + D-Galactose  (cytoplasm)
   Genes: SCO0274 or SCO0541

84. glucarate dehydratase (GLCRD), EC 4.2.1.40
   D-Glucarate => H2O + 5-Dehydro-4-deoxy-D-glucarate  (cytoplasm)
   Genes: SCO2542

85. 5-dehydro-4-deoxyglucarate dehydratase (DHDGLCD), EC 4.2.1.41
   H+ + 5-Dehydro-4-deoxy-D-glucarate => H2O + CO2 + 2,5-Dioxopentanoate  (cytoplasm)
   Genes: SCO1895 or SCO2543

86. 5-dehydro-4-deoxyglucarate aldolase (GLCRAL), EC 4.1.2.20
   5-Dehydro-4-deoxy-D-glucarate => Pyruvate + 2-Hydroxy-3-oxopropanoate  (cytoplasm)

87. hydroxypyruvate isomerase (HPYRI), EC 5.3.1.22
   Hydroxypyruvate <=> 2-Hydroxy-3-oxopropanoate  (cytoplasm)
   Genes: SCO6206

88. tartronate semialdehyde reductase (TRSARr), EC 1.1.1.60
   H+ + NADH + 2-Hydroxy-3-oxopropanoate <=> NAD+ + (R)-Glycerate  (cytoplasm)
   Genes: SCO6205

89. D-Glyceraldehyde dehydrogenase (GLYALDDr), EC 1.2.1.3
   H2O + NAD+ + D-Glyceraldehyde <=> 2 H+ + NADH + (R)-Glycerate  (cytoplasm)
   Genes: SCO1174 or SCO1706 or SCO3420 or SCO4913 or SCO5679

90. Glycolate oxidase (GLYCTO1), EC 1.1.3.15
   O2 + Glycolate => Hydrogen peroxide + Glyoxylate  (cytoplasm)
   Genes: SCO2925

91. Glycolate oxidase (GLYCTO3)
   Glycolate + Menaquinone 9 => Glyoxylate + Menaquinol 9  (cytoplasm)
   Genes: SCO2925

92. L-idonate 5-dehydrogenase (IDOND), EC 1.1.1.264, 1.1.1.366
   H+ + NADH + 5-Dehydro-D-gluconate <=> NAD+ + L-Idonate  (cytoplasm)
   Genes: SCO1682

93. L-idonate 5-dehydrogenase (NADP) (IDOND2), EC 1.1.1.264
   NADPH + H+ + 5-Dehydro-D-gluconate => NADP+ + L-Idonate  (cytoplasm)
   Genes: SCO1682

94. b-galactosidase (LACZ), EC 3.2.1.23
   H2O + Lactose => D-Glucose + D-Galactose  (cytoplasm)
   Genes: SCO0766 or SCO3479 or SCO5689 or SCO6347 or SCO6457 or SCO7407

95. Lyxose isomerase (LYXI), EC 5.3.1.-
   L-Lyxose => L-Xylulose  (cytoplasm)
   Genes: SCO0812

96. L-xylulokinase (XYLK2), EC 2.7.1.53
   ATP + L-Xylulose => H+ + ADP + L-Xylulose 5-phosphate  (cytoplasm)

97. L-xylulose 5-phosphate 3-epimerase (X5PL3E), EC 5.-.-.-, 5.1.3.22
   L-Xylulose 5-phosphate => L-Ribulose 5-phosphate  (cytoplasm)

98. melibiitol galactohydrolase (MELTGH), EC 3.2.1.22
   H2O + Melibiitol => D-Galactose + D-Sorbitol  (cytoplasm)
   Genes: SCO0274 or SCO0541

99. D-sorbitol oxidase (SBTO)
   O2 + D-Sorbitol => Hydrogen peroxide + D-Fructose  (cytoplasm)
   Genes: SCO6147

100. Maltodextrin glucosidase (maltoheptaose) (MLTG5e)
   H2O + Maltoheptaose => Maltohexaose + D-Glucose  (extracellular)
   Genes: SCO7019 or SCO7020

101. mannitol 2-dehydrogenase (MNLD)
   NAD+ + D-Mannitol => H+ + NADH + D-Fructose  (cytoplasm)

102. 3-oxo-5,6-dehydrosuberyl-CoA thiolase (OXDHCOAT), EC 2.3.1.223
   CoA + 3-oxo-5,6-dehydrosuberyl-CoA => Acetyl-CoA + 2,3-dehydroadipyl-CoA  (cytoplasm)
   Genes: SCO5144 and (SCO6701 or SCO6967 or SCO3079 or SCO6731)

103. 2,3-dehydroadipyl-CoA hydratase (DHACOAH), EC 4.2.1.17
   H2O + 2,3-dehydroadipyl-CoA <=> (3S)-3-Hydroxyadipyl-CoA  (cytoplasm)
   Genes: SCO6732 or SCO4384

104. 3-hydroxyadipyl-CoA dehydrogenase (NAD+) (HADPCOADH3), EC 1.1.1.157, 1.1.1.35
   NAD+ + (3S)-3-Hydroxyadipyl-CoA <=> H+ + NADH + 3-Oxoadipyl-CoA  (cytoplasm)
   Genes: SCO1591 or SCO3834 or SCO5385

105. 3-oxoadipyl-CoA thiolase (3OXCOAT), EC 2.3.1.16, 2.3.1.174
   CoA + 3-Oxoadipyl-CoA => Acetyl-CoA + Succinyl-CoA  (cytoplasm)
   Genes: SCO6701 or SCO6967 or SCO3079 or SCO6731

106. raffinose galactohydrolase (RAFGH), EC 3.2.1.22
   H2O + Raffinose => D-Galactose + Sucrose  (cytoplasm)
   Genes: SCO0274 or SCO0541

107. sucrose hydrolyzing enzyme (SUCR), EC 3.2.1.26
   H2O + Sucrose => D-Glucose + D-Fructose  (cytoplasm)
   Genes: SCO1394 or SCO2228 or SCO3780 or SCO7010

108. L-rhamnose isomerase (RMI), EC 5.3.1.14
   L-Rhamnose <=> L-Rhamnulose  (cytoplasm)

109. rhamnulokinase (RMK), EC 2.7.1.5
   ATP + L-Rhamnulose => H+ + ADP + L-Rhamnulose 1-phosphate  (cytoplasm)
   Genes: SCO0814

110. Taurine dioxygenase (TAUDO), EC 1.14.11.17
   O2 + 2-Oxoglutarate + Taurine => H+ + CO2 + Aminoacetaldehyde + Sulfite + Succinate  (cytoplasm)
   Genes: SCO7507 or SCO7357

111. Uridine hydrolase (URIH), EC 3.2.2.8
   H2O + Uridine => D-Ribose + Uracil  (cytoplasm)
   Genes: SCO3779

112. xylitol oxidase (XYLTO), EC 1.1.3.41
   O2 + Xylitol => Hydrogen peroxide + D-Xylulose  (cytoplasm)
   Genes: SCO6147

113. acetyl-CoA synthase (propionate) (ACS2), EC 6.2.1.1
   CoA + ATP + Propionate (n-C3:0) => AMP + Diphosphate + Propanoyl-CoA  (cytoplasm)
   Genes: SCO3563

114. Phosphate acetyltransferase (PTA2), EC 2.3.1.222, 2.3.1.8
   Propanoyl-CoA + Phosphate => CoA + Propanoyl phosphate  (cytoplasm)
   Genes: SCO5425

115. Propionate kinase (PPAKr), EC 2.7.2.1
   ADP + Propanoyl phosphate <=> ATP + Propionate (n-C3:0)  (cytoplasm)
   Genes: SCO5424